# methanethiol:oxygen oxidoreductase
KEGG reaction R01851

Equation:
Methanethiol + Oxygen + H2O <=> Hydrogen sulfide + Formaldehyde + Hydrogen peroxide

Compounds:
- H2O (C00001, H2O)
- Oxygen (C00007, O2)
- Hydrogen peroxide (C00027, H2O2)
- Formaldehyde (C00067, CH2O)
- Hydrogen sulfide (C00283, H2S)
- Methanethiol (C00409, CH4S)

Substrate-product pairs:
- Formaldehyde / Methanethiol (RC01534)
- Oxygen / Hydrogen peroxide (RC02755)

Pathways:
- Sulfur metabolism (map00920)
- Metabolic pathways (map01100)
- Microbial metabolism in diverse environments (map01120)

Enzymes:
- methanethiol oxidase (EC 1.8.3.4)

Orthologs:
- methanethiol oxidase (SELENBP1, K17285): human SELENBP1; Arabidopsis SBP3, SBP1, SBP2

Cross-references:
- RHEA: 11815
